A drug

Properties:
  Formula: C20H24ClFN4O9P2
  Exact mass: 580.0691
  Mol weight: 580.8249

Efficacy:
  Antineoplastic

Targets:
  NT5E (CD73)

Pathways of the targets:
  Purine metabolism (hsa00230)
  Pyrimidine metabolism (hsa00240)
  Nicotinate and nicotinamide metabolism (hsa00760)

This drug is Quemliclustat (USAN/INN).
KEGG drug D12373

Classification:
  Target-based classification of drugs > Enzymes > Hydrolases (EC3) > Phosphatases > NT5E (CD73)

Cross-references:
  CAS: 2105904-82-1
